Regulon: TPP regulon
Species: Mycobacterium avium 104
Database: RegPrecise 3
Biological process: Thiamine biosynthesis
Effector: Thiamine pyrophosphate
Regulator family: RF00059
Regulog: TPP - Mycobacteriaceae
Regulator type: RNA regulatory element
Size: 5 genes in 2 operons
Method: comparative genomics reconstruction; positions are relative to the first gene's start codon

Regulated operons:
Operon thiO-thiS-thiG
  Element: TCGTTTTAGACACGG... at -102 (score 43.3)
  thiO (MAV_4746): Glycine oxidase ThiO (EC 1.4.3.19)
  thiS (MAV_4745): Sulfur carrier protein ThiS
  thiG (MAV_4744): Thiazole biosynthesis protein ThiG
Operon thiC-thiD
  Element: TCCATCAGACGCGGG... at -102 (score 48.2)
  thiC (MAV_4731): Thiamin biosynthesis protein ThiC
  thiD (MAV_4732): Phosphomethylpyrimidine kinase (EC 2.7.4.7)
